# The Wzy Glycosyltransferase (EpsG) Family, (TC 9.B.183)

Transporter Classification Database family. Class 9: Incompletely Characterized Transport Systems; subclass 9.B: Putative transport proteins. Superfamily: Glycosyl/Acyl Transferase (GAT) Superfamily.

The EspG family consists of glycosyl transferases, some of which are designated Wzy in the protein databases. It belongs to the GT-C clan in Pfam.